Pathway: Lipid metabolism
Organism: Petunia hybrida (Petunia)

Class: Lipid metabolism

Member: Medium-chain-alcohol O-fatty-acyltransferase, gene WS1, UniProt A3QME3, EC 2.3.1.332
  a medium-chain primary fatty alcohol + a fatty acyl-CoA => a medium-chain alcohol wax ester + CoA [RHEA:85935] PMID:17323080
  decan-1-ol + hexadecanoyl-CoA => decyl hexadecanoate + CoA [RHEA:44096] PMID:17323080
  octan-1-ol + hexadecanoyl-CoA => octyl hexadecanoate + CoA [RHEA:44064] PMID:17323080
  tetradecan-1-ol + hexadecanoyl-CoA => tetradecyl hexadecanoate + CoA [RHEA:44124] PMID:17323080
  Location: Cell membrane; Single-pass membrane protein. Endoplasmic reticulum membrane; Single-pass membrane protein
  Evidence for the pathway: experimental (PMID:17323080)
